A compound

Properties
  Formula: C28H52O15S
  Exact mass: 660.3027
  Mol weight: 660.77

Reactions
  Palmitoyl-CoA + 2-Sulfotrehalose <=> this compound + CoA (R12466, EC 2.3.1.288)

Classification
  Lipids > SL  Saccharolipids > SL03 Acyltrehaloses

The compound described above: 2-O-Sulfo-2'-palmitoyl-alpha,alpha-trehalose
KEGG compound C22176

Cross-references
  PubChem: 405226367
